Formononetin (cpd00639) in ModelSEED biochemistry

formula C16H11O4, charge -1, mass 268.0; SMILES COc1ccc(-c2coc3cc([O-])ccc3c2=O)cc1; InChIKey HKQYGTCOTHHOMP-UHFFFAOYSA-M

Synonyms: 3-(4-methoxyphenyl)-4-oxo-4H-chromen-7-olate; 4'-O-methyldaidzein; 7-hydroxy-4'-methoxyisoflavone

KEGG C00858; MetaCyc FORMONONETIN; ChEBI 77688

Formed in:
- S-Adenosyl-L-methionine + Daidzein <=> S-Adenosyl-homocysteine + H+ + Formononetin (rxn04419, EC 2.1.1.212, 2.1.1.46)
- 2,7-Dihydroxy-4'-methoxyisoflavanone => H2O + H+ + Formononetin (rxn07537, EC 4.2.1.105)
- H2O + Ononin <=> H+ + beta-D-Glucose + Formononetin (rxn24010)
- H2O + Ononin <=> D-Glucose + H+ + Formononetin (rxn43838)
- NADP + (R)-dihydroformononetin <=> NADPH + 2 H+ + Formononetin (rxn60227)
Consumed in:
- NADPH + O2 + H+ + Formononetin => H2O + NADP + Calycosin (rxn02156, EC 1.14.13.52)
- NADPH + O2 + H+ + Formononetin => H2O + NADP + 2'-Hydroformononetin (rxn04415, EC 1.14.13.53, 1.14.13.89)
- UDP-glucose + Formononetin <=> UDP + Ononin (rxn07543, EC 2.4.1.170)
- Formononetin => Ononin (rxn07547)
- Formononetin + UDP-GLUCOSE <=> UDP + Ononin (rxn24007, EC 2.4.1.170)
- 11 H+ + 11 Formononetin => 8 Ononin (rxn31525)
- O2 + Formononetin + Reduced flavin <=> H2O + Flavin (rxn40779, EC 1.14.14.89)
- O2 + Formononetin + Reduced flavin <=> H2O + H+ + Calycosin + Flavin (rxn47444)
- O2 + Formononetin + reduced [NADPH--hemoprotein reductase] <=> H2O + H+ + 2'-Hydroformononetin + oxidized [NADPH--hemoprotein reductase] (rxn48754)
- O2 + Formononetin + reduced [NADPH--hemoprotein reductase] <=> H2O + H+ + Calycosin + oxidized [NADPH--hemoprotein reductase] (rxn49518)